# CHMP4C (charged multivesicular body protein 4C)

Organism: Homo sapiens
Source: PhosphoSitePlus regulatory sites

Modified sites with a known effect (3):
- S210 phosphorylation: MSSTARRsRAASSQR | function: molecular association, regulation; intracellular localization | process: cell cycle regulation | protein binding: VPS4B (induced); VPS4A (induced) | note: high cytokinetic cells; mutations of site increase cytokinesis failure | PMID 22422861; 22724069; 29362225; 30905608
- S214 phosphorylation: ARRSRAAsSQRAEEE | process: cell cycle regulation | note: mutations of site increase cytokinesis failure | PMID 22724069
- S215 phosphorylation: RRSRAASsQRAEEED | process: cell cycle regulation | note: mutations of site increase cytokinesis failure | PMID 22724069

Protein type: Vesicle
UniProt: Q96CF2
